Automatic matches of the figure's words to Homo sapiens gene names (unchecked): SP1, JUN, KRAS, MYC, AHR, FYN, KEAP1, PGAM5, DPP3, PALB2, SQSTM1, BRCA1
Automatic matches of the figure's words to Mus musculus gene names (unchecked): Sp1, Jun, Kras, Myc, Ahr, Fyn, Keap1, Pgam5, Dpp3, Palb2, Sqstm1, Brca1

Caption: Transcriptional, posttranscriptional and posttranslational regulation of Nrf2 activity. The transcription of Nr2 is regulated by the transcription factors, oncogenes (KRAS, Myc, Jun) and modifications of the Nrf2 promoter (hypermethylation or SNPs). Posttranscriptional regulation includes alternative splicing and microRNA binding. The posttranslational control of Nrf2 activity results from protein modifications, protein degradation and protein–protein interactions. Arrows and blunt ends indicate activation and inhibition, respectively. ROS, reactive oxygen species; SNPs, single nucleotide polymorphisms; Akt, serine/threonine-protein kinase; BRCA1, breast cancer susceptibility 1; PI3K, phosphoinositide 3-kinase; NF-κB, nuclear factor-κB; AhR, aryl hydrocarbon receptor; Fyn, tyrosine-protein kinase Fyn; GSK-3, glycogen synthase kinase-3; pGSK-3, phosphorylated glycogen synthase kinase-3; KRAS, GTPase KRas; Myc, Myc proto-oncogene protein; Jun, transcription factor AP-1; AP-2, activating enhancer-binding protein 2; Sp1, specificity protein 1; PKC, protein kinase C; CK-2, casein kinase 2; β-TrCP, β-transducin repeat-containing protein; Hrd1, HMG-CoA reductase degradation 1; WDR23, WD-repeat protein 23; PGAM5, phosphoglycerate mutase 5; DPP3, dipeptidyl peptidase 3; WTX, Wilms tumor gene on the X chromosome; PALB2, partner and localizer of BRCA2; p21, cyclin-dependent kinase inhibitor 1; p62/SQSTM1, sequestosome 1. Figure adapted from [].
Paper: An Overview of the Nrf2/ARE Pathway and Its Role in Neurodegenerative Diseases. Emilia Zgorzynska, et al. Int J Mol Sci. 2021 Sep;22(17):9592. PMC8431732, F2
Pathway figure: Nrf2/ARE Pathway and Its Role in Neurodegenerative Diseases
